Ubiquinone biosynthesis in Francisella tularensis subsp. novicida (strain ATCC 15482 / CCUG 33449 / U112)

Class: Cofactor biosynthesis

Member: 3-demethoxyubiquinol 3-hydroxylase, gene coq7 (FTN_0978), UniProt A0Q6K1, EC 1.14.99.60
  a 5-methoxy-2-methyl-3-(all-trans-polyprenyl)benzene-1,4-diol + AH2 + O2 = a 3-demethylubiquinol + A + H2O [RHEA:50908]
  Cofactors: Fe cation
  Location: Cell membrane; Peripheral membrane protein
  Evidence for the pathway: by sequence model
Member: 4-hydroxybenzoate octaprenyltransferase, gene ubiA (FTN_0385), UniProt A0Q4X3, EC 2.5.1.39
  all-trans-octaprenyl diphosphate + 4-hydroxybenzoate = 4-hydroxy-3-(all-trans-octaprenyl)benzoate + diphosphate [RHEA:27782]
  Cofactors: Mg(2+)
  Location: Cell inner membrane; Multi-pass membrane protein
  Function: Catalyzes the prenylation of para-hydroxybenzoate (PHB) with an all-trans polyprenyl group. Mediates the second step in the final reaction sequence of ubiquinone-8 (UQ-8) biosynthesis, which is the condensation of the polyisoprenoid side chain with PHB, generating the first membrane-bound Q intermediate 3-octaprenyl-4-hydroxybenzoate.
  Evidence for the pathway: by sequence model
Member: Ubiquinone/menaquinone biosynthesis C-methyltransferase UbiE, gene ubiE (FTN_0461), UniProt A0Q549, EC 2.1.1.163, 2.1.1.201
  a 2-demethylmenaquinol + S-adenosyl-L-methionine = a menaquinol + S-adenosyl-L-homocysteine + H(+) [RHEA:42640]
  a 2-methoxy-6-(all-trans-polyprenyl)benzene-1,4-diol + S-adenosyl-L-methionine = a 5-methoxy-2-methyl-3-(all-trans-polyprenyl)benzene-1,4-diol + S-adenosyl-L-homocysteine + H(+) [RHEA:28286]
  Evidence for the pathway: by sequence model
